Organism: Sulfolobus tokodaii str. 7
Source: RegPrecise 3
Regulator type: Transcription factor
Size: 10 genes in 6 operons
Method: comparative genomics reconstruction; positions are relative to the first gene's start codon

Regulated operons:
- bluB. Site: TATGGATAACCTATCCATG at -1 (score 6.1). Genes: bluB (ST0601): Cob(II)yrinic acid a,c-diamide reductase.
- hoxN. Sites: TATGGATAACTTATCCAAA at 20 (score 6.1); TGTGGATAACTTATCCAAA at 49 (score 5.8). Genes: hoxN (ST2443): HoxN/HupN/NixA family cobalt transporter.
- potE. Site: TATGGATAACTTATCCAAG at 5 (score 5.7). Genes: potE (ST2455): Amino acid permease related protein.
- cbiC-cbiH-cbiD-cbiT. Site: TTTGGATAAGCTATCCAAT at -22 (score 5.9). Genes: cbiC (ST1824): Cobalt-precorrin-8x methylmutase (EC 5.4.1.2); cbiH (ST1823): Cobalt-precorrin-3b C17-methyltransferase; cbiD (ST1821): Cobalt-precorrin-6 synthase, anaerobic; cbiT (ST1819): Cobalt-precorrin-6y C15-methyltransferase [decarboxylating] (EC 2.1.1.-).
- btuC-btuD. Sites: TATGGATAAGTCATCCATA at -85 (score 5.7); TATGGTTAAGTTATCCTAA at -22 (score 4.9). Genes: btuC (ST0841): Vitamin B12 ABC transporter, permease component BtuC; btuD (ST0842): Vitamin B12 ABC transporter, ATPase component BtuD.
- btuF. Sites: TTAGGATAACTTAACCATA at -64 (score 4.9); TATGGATGACTTATCCATA at -1 (score 5.7). Genes: btuF (ST0840): Vitamin B12 ABC transporter, B12-binding component BtuF.

Regulon: CblR regulon
Biological process: Cobalamin biosynthesis
Regulog: CblR - Sulfolobales
